Pathway figure: Folate-Mediated One-Carbon Metabolism
Paper: MTHFD1 Regulates Nuclear de novo Thymidylate Biosynthesis and Genome Stability. Martha S. Field, et al. Biochimie. ;126:27-30. PMC4899284, F1
Automatic matches of the figure's words to Homo sapiens gene names (unchecked): MTHFD1, MTHFD2, MTHFD2L, SHMT2, TYMS, SHMT1, DHFR

Caption: Folate-Mediated One-Carbon Metabolism. One-carbon metabolism is required for the de novo synthesis of purines and thymidylate, and for the remethylation of homocysteine to methionine. The de novo thymidylate pathway is SUMOylated and translocates to the nucleus during S-phase. Mitochondria generate formate from the amino acids serine and glycine. THF, tetrahydrofolate; AdoMet, S-adenosylmethionine; MTHFD, Methylenetetrahydrofolate Dehydrogenase; MTR, Methionine Synthase; MTHFR, Methylenetetrahydrofolate Reductase; SHMT1, Cytoplasmic Serine Hydroxymethyltransferase; SHMT2α, Serine Hydroxymethyltransferase 2α TYMS, Thymidylate Synthase; DHFR, Dihydrofolate Reductase; GSC, Glycine Cleavage System.
